alfatradiol
Danio rerio, Comparative Toxicogenomics Database, MeSH C519808

Alfatradiol results in increased activity of protein:
- esr1 (PMID 25106122)
